Pathway figure: Proposed model for a signaling network between Notch, HIF-1A, and GPER in cancer epithelial-mesenchymal-transition (EMT)
Paper: Crosstalk between Notch, HIF-1α and GPER in Breast Cancer EMT. Ernestina M. De Francesco, et al. Int J Mol Sci. 2018 Jul;19(7):2011. PMC6073901, Figure 2
Text mining of the figure suggests these Homo sapiens genes: NOTCH1, LOX, CDH1

Caption: Proposed model for a signaling network between Notch, HIF-1α, and GPER in cancer epithelial-mesenchymal-transition (EMT). In hypoxic breast cancer cells, HIF-1α accumulation increases γ-secretase activity and in turn NICD generation. In the nucleus, NICD and HIF-1α cooperates for the induction of Snail gene expression. Also, HIF-1α indirectly regulates Snail protein stability by inducing the expression of LOX gene. E2-activated GPER may potentiate the effect of hypoxia on Notch-dependent expression of Snail by directly inducing transcriptional activation of both Notch-1 and HIF-1α. In normoxic breast cancer cells, E2/GPER induces both Notch-1 expression and activation of the Notch core pathway, hence leading to the induction of Snail-1 expression. In addition, E2/GPER may potentiate Notch-dependent expression of Snail by inducing HIF-1α expression and HIF-1α-dependent transcriptional activity. Red arrows indicate mechanisms shown in hypoxic cells; blue arrows indicate mechanisms shown in normoxic cells; black arrows indicate mechanisms shown in both normoxic and hypoxic cells.
